SynGO synapse annotation of Pcdh9
GO-CAM causal activity model. Organism: Rattus norvegicus.
Rationale: Figure 4: proximity labeling of synaptic cleft proteins identified PCDH9. Figure 5: immunofluorescence labeling of overexpressed PCDH9 showed partial co-localization with VGLUT1 and Bassoon in cortical neuron cultures from rat brain.. Experimental description: species of the overexpressed protein is not listed, annotating against the identified protein in the proximity labeling assay. "We therefore opted to use dissociated neuron culture, rather than intact brain tissue, to allow for rapid delivery and washout of biotin-phenol, H2O2, and subsequent peroxidase quenchers. At DIV19 (19 days in vitro), our embryonic rat cortical neuron cultures displayed abundant staining of synapse markers ..."
Gene products: Pcdh9

Annotated activities:
1. activity of Pcdh9 [cell fractionation, cell-based assay, confocal microscopy, immunodetection assay, mass spectrometry, pharmacological assay, qualitative western immunoblotting: PMID 27565350]
   occurs in: synaptic membrane (part of glutamatergic synapse (part of cerebral cortex)) [PMID 27565350]